Pathway: AMP biosynthesis via salvage pathway
Organism: Helicobacter pylori (strain J99 / ATCC 700824) (Campylobacter pylori J99)

Class: Purine metabolism

Sub-pathway: AMP from ADP
Step 1 of 1: Adenylate kinase, gene adk (jhp_0561), UniProt Q9ZLL8, EC 2.7.4.3
  AMP + ATP = 2 ADP [RHEA:12973]
  Location: Cytoplasm
  Evidence for the pathway: by sequence model

Sub-pathway: AMP from adenine
Step 1 of 1: Adenine phosphoribosyltransferase, gene apt (jhp_0519), UniProt Q9ZLQ9, EC 2.4.2.7
  AMP + diphosphate = 5-phospho-alpha-D-ribose 1-diphosphate + adenine [RHEA:16609]
  Location: Cytoplasm
  Evidence for the pathway: by sequence model
